Map: Base excision repair
KEGG network variation map nt06504, Homo sapiens
Category: Pathway view; Replication and repair

[Members]
Base excision and strand cleavage by monofunctional glycosylase (N01433): glycosylase -> APEX == POLB
Base excision and strand cleavage by bifunctional glycosylase (N01434): glycosylase -> APEX == POLB+XRCC1 == PARP,PARG,ADPRS
Base excision and strand cleavage by NEIL glycosylase (N01435): glycosylase -> TDP1+PNKP == POLB+XRCC1 == PARP
Long patch BER (N01436): POLB == (POLD,POLE) == PCNA == RFC -> PCNA+FEN1 -> PCNA+LIG1
Short patch BER (N01437): POLB == XRCC1 == APTX -> XRCC1+LIG3
Mitochondrial BER (N01438): POLG -> LIG3

[Cross-references]
PATH: hsa03410
